Reaction: meso-tartrate:NAD+ oxidoreductase
KEGG reaction R02544

## Equation
meso-Tartaric acid + NAD+ <=> Dihydroxyfumarate + NADH + H+

## Compounds
* NAD+ (C00003, C21H28N7O14P2)
* NADH (C00004, C21H29N7O14P2)
* H+ (C00080, H)
* meso-Tartaric acid (C00552, C4H6O6)
* Dihydroxyfumarate (C00975, C4H4O6)

## Substrate-product pairs
* NAD+ / NADH (RC00001)
* meso-Tartaric acid / Dihydroxyfumarate (RC00742)

## Pathways
* Glyoxylate and dicarboxylate metabolism (map00630)
* Metabolic pathways (map01100)

## Enzymes
* meso-tartrate dehydrogenase (EC 1.3.1.7)

## Cross-references
* RHEA: 18556
